C1c-C4a:O1a-*:C1c+O1a-C1c+O4a
KEGG reaction class RC01768 (atom-type changes at the reaction centre, the different atoms and the matched atoms)

[Substrate-product pairs]
- 2,2-Dichloroacetaldehyde / 2,2-Dichloro-1,1-ethanediol

[Reactions]
- 2,2-Dichloroacetaldehyde + H2O <=> 2,2-Dichloro-1,1-ethanediol (R07095)
